Plce1: innate immunity interactions
Curated in InnateDB. Organism: Mus musculus.

- Siah2 interacts with Plce1 (physical association). anti tag coimmunoprecipitation, embryonic stem cell line, PMID 17998205